L-leucyl-arginomycin (cpd32778) in ModelSEED biochemistry

formula C24H40N9O6, charge 1, mass 550.637; SMILES CC(C)C[C@H]([NH3+])C(=O)N[C@H](C(=O)N[C@H]1C=C[C@H](n2ccc(N)nc2=O)O[C@@H]1C(=O)[O-])C(C)CCN(C)C(N)=[NH2+]; InChIKey VEHHJKWSXZMIGU-CYOPCNPXSA-O

MetaCyc CPD-17164

Formed in:
- S-Adenosyl-L-methionine + L-leucyl-demethylarginomycin => S-Adenosyl-homocysteine + H+ + L-leucyl-arginomycin (rxn43671)
Consumed in:
- H2O + L-leucyl-arginomycin <=> L-Leucine + arginomycin (rxn42668, EC 3.4.13.-)